Relations of Homo sapiens TRIML2 in Comparative Toxicogenomics Database, through Pathway Commons
This database curates links between chemicals and genes. Its gene-to-gene pairs are inferred by rule, often only because both genes are linked to the same chemical, so the cited papers may not show a direct effect.

TRIML2 has its expression controlled by BRCA1 [PMID 25522274]; NOG [PMID 27188386]; TGFB1 [PMID 30165855].
TRIML2 is affected by 17beta-estradiol [PMID 30165855]; N(alpha)-methyl-L-tryptophan [PMID 31054353]; Zinc deficiency [PMID 18593933]; aflatoxin B1 [PMID 22100608]; benzo[a]pyrene [PMID 27901495]; bis(2-chloroethyl) sulfide [PMID 25102026]; bis(2-ethylhexyl) phthalate [PMID 31163220]; cannabidiol [PMID 33244087]; crocidolite asbestos [PMID 18687144]; dorsomorphin [PMID 27188386]; entinostat [PMID 26272509, 27188386]; perfluorohexanesulfonic acid [PMID 25812627]; perfluorooctane-1-sulfonic acid [PMID 25812627]; phenylmercury acetate [PMID 26272509, 27188386]; silicon dioxide [PMID 25895662]; sodium arsenite [PMID 29301061, 34032870]; temozolomide [PMID 31758290]; triclosan [PMID 30510588].